A biochemical reaction

Equation
alpha-L-Arabinopyranose + NAD+ <=> L-Arabinono-1,4-lactone + NADH + H+

Compounds
- NAD+ (C00003, C21H28N7O14P2)
- NADH (C00004, C21H29N7O14P2)
- H+ (C00080, H)
- L-Arabinono-1,4-lactone (C01114, C5H8O5)
- alpha-L-Arabinopyranose (C02604, C5H10O5)

Substrate-product pairs
- L-Arabinono-1,4-lactone / alpha-L-Arabinopyranose (RC00187)

Name of this reaction: alpha-L-arabinopyranose:NAD+ 1-oxidoreductase
KEGG reaction R12971

Enzymes
- L-arabinose 1-dehydrogenase [NAD(P)+] (EC 1.1.1.376)
